Pathway figure: Plasticity of myeloid-derived suppressor cells in cancer and cancer therapy
Paper: Plasticity of myeloid-derived suppressor cells in cancer and cancer therapy. JIAJIA LV, et al. Oncol Res. 2025;33(7). PMC12215559, F3
Text mining of the figure suggests these Homo sapiens genes: AHR, IRF4, MPO, JAK1, JAK2, STAT1

Caption: Differentiation of MDSCs into DCs. MDSCs differentiate into DCs under two key conditions: IL-4 or TNF-α activation of IRF4, and AHR binding to ligands. In addition, PU.1 and IRF4 are critical transcription factors that regulate this process. PU.1 promotes Flt3 expression and synergistically regulates the development of DCs. MDSCs are more likely to differentiate into TAMs than DCs, and their primary role is to inhibit DCs antigen presentation: (1) PMN-MDSCs upregulate fatty acid transport protein 2 (FATP2), leading to the uptake of arachidonic acid (AA). In the presence of ROS and myeloperoxidase (MPO), AA undergoes lipid peroxidation to form AA-PEox. These oxidized lipids are then transferred to DCs, where they bind to heat shock proteins (HSPs), preventing the release of peptide-major histocompatibility complex (pMHC) on the cell surface. (2) NO from MDSCs reduces DCs sensitivity to IFN, inhibiting the JAK/STAT1 pathway and preventing DCs from presenting antigens to CD4+ T cells. PE, phosphatidylethanolamine; ox, oxidized; created with FigDraw
